Organism: Plasmodium falciparum 3D7
Source: Malaria Parasite Metabolic Pathways (MPMP)

Proteins in the map:
- PF3D7_1359300: exosome complex exonuclease RRP44

This is the pathway RNA exosome-mediated ns-ncRNAs degradation

Category: Genetic Information Processing > Transcription - RNA modification and degradation
